Tryptophan oxidation in young children with environmental enteric dysfunction classified by the lactulose rhamnose ratio
Tryptophan oxidation in young children with environmental enteric dysfunction classified by the lactulose rhamnose ratio. Nirupama Shivakumar, et al. Am J Clin Nutr. 2022 Oct;116(4):970-979. PMC9535528, F2

Fate of dietary Trp and regulation of the kynurenine (Kyn)–NAD pathway. Trp can become limiting for protein synthesis if the oxidation pathway is accelerated, which in turn affects growth. Kyn plasma concentration increases when Trp oxidation exceeds renal handling. Niacin accumulation inhibits the pathway in a negative feedback fashion, whereas the need for more (for example, dietary deficiency), drives Trp down the oxidative pathway. Enzymes, gray-shaded boxes; ↑, upregulates the enzyme; ↓, downregulates the enzyme. IDO, indoleamine 2,3-dioxygenase; Kyn, kynurenine; Leu, leucine; PA, picolinic acid; QA, quinolinic acid; TDO, tryptophan 2,3-dioxygenase; TGF, transforming growth factor; Trp, tryptophan; 3-HAA, 3-hydroxy anthranilic acid.

Possible Homo sapiens genes, matched automatically to the figure's text: DLX3, TDO2, IDO1, IL1B, IL2, TNF, IL4, IL10, TGFB1, TGFB2, TGFB3
